EC 3.4.23.B24: signal peptide peptidase (BRENDA) (part 1 of 2)
Reaction: intramembrane cleavage of signal peptides
Class: Hydrolases > Acting on peptide bonds (peptidases) > Aspartic endopeptidases
Synonyms: SPP, SPP1, SppA

Schrul, B.; Kapp, K.; Sinning, I.; Dobberstein, B. Signal peptide peptidase (SPP) assembles with substrates and misfolded membrane proteins into distinct oligomeric complexes (2010), Biochem. J., 427, 523-534.
Organisms: Homo sapiens
Natural substrates and products: SPP interacts specifically and tightly with a large range of newly synthesized membrane proteins, including signal peptides, preproteins and misfolded membrane proteins, but not with all co-expressed type II membrane proteins. Preproteins and misfolded membrane proteins interact with SPP, and are not substrates for SPP-mediated intramembrane proteolysis. Proteins interacting with SPP are found in distinct complexes of different sizes. A signal peptide is mainly trapped in a 200 kDa SPP complex, whereas a preprotein is predominantly found in a 600 kDa SPP complex. A misfolded membrane protein is detected in 200, 400 and 600 kDa SPP complexes. SPP not only processes signal peptides, but also collects preproteins and misfoldedmembrane proteins that are destined for disposal
Substrates and products: pro-prolactin interacts with signal peptide peptidase, without being processed
Variants: D265A (inactive. Signal peptides are trapped by the catalytically inactive SPP mutant. Preproteins and misfolded membrane proteins interact with both wild-type SPP and the mutant)
Cloning: expression in HEK-293 cell
Names used: SPP

Gertsik, N.; Chau, D.M.; Li, Y.M. gamma-Secretase inhibitors and modulators induce distinct conformational changes in the active sites of gamma-secretase and signal peptide peptidase (2015), ACS Chem. Biol., 10, 1925-1931.
Organisms: Homo sapiens
Source tissue: HeLa cell
Application: analysis (application of the photophore walking technique for probing the active sites of SPP. Nontransition state gamma-secretase inhibitors inhibit labeling of gamma-secretase by activity-based probes but enhance labeling of SPP. The opposite is true of gamma secretase modulators, which have little effect on the labeling of gamma-secretase but diminish labeling of SPP)

Baldwin, M.; Russo, C.; Li, X.; Chishti, A.H. Plasmodium falciparum signal peptide peptidase cleaves malaria heat shock protein 101 (HSP101). Implications for gametocytogenesis (2014), Biochem. Biophys. Res. Commun., 450, 1427-1432.
Organisms: Plasmodium falciparum
Protein: SPP (C0KWU7)
Substrates and products: heat shock protein 101 + H2O -> ?
Inhibitors (-): 1,3-di-(N-carboxybenzoyl-L-leucyl-L-leucyl) amino acetone; [(2R,4R,5S)-2-benzyl-5-(t-butyloxycarbonylamino)-4-hydroxy-6-phenylhexanoyl]-L-leucyl-L-phenylalanine amide
Localisation: endoplasmic reticulum
Subunits: dimer (2 * 35000, SDS-PAGE, and monomer); monomer (1 * 35000, SDS-PAGE, and dimer)
Molecular weight: 35000 Da (1 * 35000, SDS-PAGE, and dimer); 35000 Da (2 * 35000, SDS-PAGE, and monomer); 65000 Da (immunoprecipitation and PAGE)
Cloning: expression in HEK-293T cell
Application: medicine (malaria heat shock protein 101 is a substrate, and partial inhibition of Plasmodium falciparum signal peptide peptidase correlates with the emergence of gametocytes)

Nam, S.E.; Paetzel, M. Structure of signal peptide peptidase A with C-termini bound in the active sites: insights into specificity, self-processing, and regulation (2013), Biochemistry, 52, 8811-8822.
Organisms: Bacillus subtilis, Bacillus subtilis 168
Protein: sppA (O34525) [Bacillus subtilis, Bacillus subtilis 168]
Substrates and products: dodecanoyl-NGEVAKA-4-methylcumaryl-7-amide + H2O -> ? [Bacillus subtilis, Bacillus subtilis 168]; peptidase SppABS self-processes its own C-terminus. The processing occurs very quickly and is complete before the enzyme can be purified. No trans-processing is observed between wild-type and active site mutants [Bacillus subtilis, Bacillus subtilis 168]
Inhibitors (-): NH3-SPRMMYLYAK-COOH (peptide synthesized corresponding to the sequence of the modeled C-terminal peptide bound in the SppA substrate-binding groove. Competitive inhibition) [Bacillus subtilis]
Ki: 0.0021 mM for NH3-SPRMMYLYAK-COOH (pH 8.0, 23°C) [Bacillus subtilis]
KM: 0.0179 mM for dodecanoyl-NGEVAKA-4-methylcumaryl-7-amide (pH 8.0, 23°C) [Bacillus subtilis]
kcat: 0.078 s-1 for dodecanoyl-NGEVAKA-4-methylcumaryl-7-amide (pH 8.0, 23°C) [Bacillus subtilis]
Variants: K199A (active site mutant) [Bacillus subtilis]; construction of C-terminal deletion mutants DELTA329-335, DELTA307-335 and DELTA295-335. The C-terminus is not essential for oligomerization of the enzyme [Bacillus subtilis]
Subunits: x * 26624, electrospray ionization mass spectrometry of protease resistant fragment Leu51-Gly295 [Bacillus subtilis]
Molecular weight: 26624 Da (x * 26624, electrospray ionization mass spectrometry of protease resistant fragment Leu51-Gly295) [Bacillus subtilis]
Crystal structure: crystal structure of a proteolytically stable fragment of mutant K199A, residues Leu51-Gly295, that has its C-terminal peptide bound in each of the eight active sites, creating a perfect circle of peptides. Substrate specificity pockets accommodate C-terminal residues Tyr331, Met329, and Tyr333, respectively. The C-terminus binds within the substrate-binding grooves in an antiparallel beta-sheet fashion [Bacillus subtilis]
Names used: SppA [Bacillus subtilis]

Hoshi, M.; Ohki, Y.; Ito, K.; Tomita, T.; Iwatsubo, T.; Ishimaru, Y.; Abe, K.; Asakura, T. Experimental detection of proteolytic activity in a signal peptide peptidase of Arabidopsis thaliana (2013), BMC Biochem., 14, 16.
Organisms: Arabidopsis thaliana
Protein: SPP (O81062)
Substrates and products: myc-prolactin-PP-Flag peptide + H2O -> ? (human signal peptide peptidase substrate; product: migration of the fragments that are cleaved in SDS-PAGE is identical in size to the fragments produced by human signal peptide peptidase)
Inhibitors (-): 1,3-di-(N-carboxybenzoyl-L-leucyl-L-leucyl) amino acetone (signal peptide peptidase specific inhibitor); [(2R,4R,5S)-2-benzyl-5-(t-butyloxycarbonylamino)-4-hydroxy-6-phenylhexanoyl]-L-leucyl-L-phenylalanine amide (aspartic protease inhibitor that targets signal peptide peptidase or presenilin)
Localisation: membrane (n-dodecyl-beta-maltoside-solubilized membrane fraction)
Subunits: x * 65000, SDS-PAGE, fusion construct with green fluorescent protein
Molecular weight: 65000 Da (x * 65000, SDS-PAGE, fusion construct with green fluorescent protein)
Cloning: expression in Saccharomyces cerevisiae

Chen, C.Y.; Malchus, N.S.; Hehn, B.; Stelzer, W.; Avci, D.; Langosch, D.; Lemberg, M.K. Signal peptide peptidase functions in ERAD to cleave the unfolded protein response regulator XBP1u (2014), EMBO J., 33, 2492-2506.
Organisms: Homo sapiens
Substrates and products: unfolded protein response regulator XBP1u + H2O -> ? (product: cleavage occurs within a so far unrecognized type II transmembrane domain, which renders XBP1u as an signal peptide peptidase substrate through specific sequence features)
Function: physiological function (signal peptide peptidase forms a complex with the ER-associated degradation factor Derlin1 and the E3 ubiquitin ligase TRC8 to cleave the unfolded protein response regulator XBP1u. Cleavage occurs within a so far unrecognized type II transmembrane domain, which renders XBP1u as an signal peptide peptidase substrate through specific sequence features. Additionally, Derlin1 acts in the complex as a substrate receptor by recognizing the luminal tail of XBP1u)
Source tissue: HEK-293T cell

Nam, S.E.; Kim, A.C.; Paetzel, M. Crystal structure of Bacillus subtilis signal peptide peptidase A (2012), J. Mol. Biol., 419, 347-358.
Organisms: Bacillus subtilis, Bacillus subtilis 168
Protein: sppA (O34525) [Bacillus subtilis, Bacillus subtilis 168]
Variants: K199A (inactive) [Bacillus subtilis]; S147A (inactive) [Bacillus subtilis]
Subunits: octamer (8 * 36000, SDS-PAGE. 8 * 28000, SDS-PAGE after limited digestion using thermolysin) [Bacillus subtilis]
Molecular weight: 28000 Da (8 * 36000, SDS-PAGE. 8 * 28000, SDS-PAGE after limited digestion using thermolysin) [Bacillus subtilis]; 36000 Da (8 * 36000, SDS-PAGE. 8 * 28000, SDS-PAGE after limited digestion using thermolysin) [Bacillus subtilis]; 225400 Da (gel filtration) [Bacillus subtilis]
Crystal structure: 2.4-A resolution structure of Bacillus subtilis SppA catalytic domain reveals eight SppA molecules in the asymmetric unit, forming a dome-shaped octameric complex. Residue Ser147 may serve as the nucleophile and Lys199 may serve as the general base. The SppA S1 substrate specificity pocket is deep, narrow and hydrophobic, but with a polar bottom. The S3 pocket, which is constructed from two neighboring proteins, is shallower, wider and more polar than the S1 pocket [Bacillus subtilis]
Names used: SppA [Bacillus subtilis]

Hsu, F.F.; Yeh, C.T.; Sun, Y.J.; Chiang, M.T.; Lan, W.M.; Li, F.A.; Lee, W.H.; Chau, L.Y. Signal peptide peptidase-mediated nuclear localization of heme oxygenase-1 promotes cancer cell proliferation and invasion independent of its enzymatic activity (2015), Oncogene, 34, 2360-2370.
Organisms: Homo sapiens
Substrates and products: heme oxygenase-1 + H2O -> ? (product: signal peptide peptidase SPP catalyzes the intramembrane cleavage of heme oxygenase-1. Two adjacent intramembrane cleavage sites are located after S275 and F276 within the trans membrane segment)
Function: physiological function (signal peptide peptidase SPP catalyzes the intramembrane cleavage of heme oxygenase HO-1. Coexpression of HO-1 with wild-type SPP promotes the nuclear localization of HO-1 in cells. Two adjacent intramembrane cleavage sites are located after S275 and F276 within the trans membrane segment. Mutations of S275F276 to A275L276 significantly hinder SPP-mediated cleavage and nuclear localization. Nuclear heme oxygenase-1 is detected in A549 and DU145 cancer cell lines expressing high levels of endogenous HO-1 and SPP. SPP knockdown or inhibition significantly reduces nuclear HO-1 localization in A549 and DU145 cells. The positive nuclear HO-1 stain is also evident in lung cancer tissues expressing high levels of HO-1 and SPP. Overexpression of a truncated HO-1 lacking the trans membrane segment in HeLa and H1299 cells promotes cell proliferation and migration/invasion)
Source tissue: HEK-293T cell; HeLa cell; NCI-H1299 cell
Application: medicine (signal peptide peptidase SPP catalyzes the intramembrane cleavage of heme oxygenase HO-1. Coexpression of HO-1 with wild-type SPP promotes the nuclear localization of HO-1 in cells. Two adjacent intramembrane cleavage sites are located after S275 and F276 within the trans membrane segment. Mutations of S275F276 to A275L276 significantly hinder SPP-mediated cleavage and nuclear localization. Nuclear heme oxygenase-1 is detected in A549 and DU145 cancer cell lines expressing high levels of endogenous HO-1 and SPP. SPP knockdown or inhibition significantly reduces nuclear HO-1 localization in A549 and DU145 cells. The positive nuclear HO-1 stain is also evident in lung cancer tissues expressing high levels of HO-1 and SPP. Overexpression of a truncated HO-1 lacking the trans membrane segment in HeLa and H1299 cells promotes cell proliferation and migration/invasion)

Moss, C.X.; Brown, E.; Hamilton, A.; Van der Veken, P.; Augustyns, K.; Mottram, J.C. An essential signal peptide peptidase identified in an RNAi screen of serine peptidases of Trypanosoma brucei (2015), PLoS ONE, 10, e0123241.
Organisms: Trypanosoma brucei
Function: physiological function (type-I signal peptide peptidase SPP1 is essential for parasite survival both in vitro and in vivo. Expression of catalytically inactive SPP1 is unable to rescue cells from the SPP1 depleted phenotype)
Names used: SPP1

Allen, S.J.; Mott, K.R.; Matsuura, Y.; Moriishi, K.; Kousoulas, K.G.; Ghiasi, H. Binding of HSV-1 glycoprotein K (gK) to signal peptide peptidase (SPP) is required for virus infectivity (2014), PLoS ONE, 9, e85360.
Organisms: Homo sapiens
Source tissue: HeLa cell; Vero cell
Application: medicine (herpes simplex virus type 1 glycoprotein specifically binds to signal peptide peptidase SPP. SPP dominant negative mutants and shRNA against SPP significantly reduce herpes simplex virus type 1 replication in vitro. SPP also affects lysosomes and endoplasmic reticulum responses to herpes simplex virus type 1 infection)

Papadopoulou, A.A.; Mueller, S.A.; Mentrup, T.; Shmueli, M.D.; Niemeyer, J.; Haug-Kroeper, M.; von Blume, J.; Mayerhofer, A.; Feederle, R.; Schroeder, B.; Lichtenthaler, S.F.; Fluhrer, R. Signal peptide peptidase-Like 2c (SPPL2c) impairs vesicular transport and cleavage of SNARE proteins (2019), EMBO Rep., 20, e46451.
Organisms: Mus musculus
Protein: Sppl2c (A2A6C4)
Function: physiological function (involvement of SPPL2c in acrosome formation during spermatogenesis)
Source tissue: epididymis; spermatozoon; testis
Variants: proteolytic processing by SPPL2c impairs vesicular transport and causes retention of cargo proteins in the endoplasmic reticulum in recombinant SPPL2c-overexpessing HEK-293 cells. As a consequence, the integrity of subcellular compartments, in particular the Golgi, is disturbed. Quantification of pre-acrosomal structures in seminiferous tubular cross sections in wild-type and SPPL2c-lacking cells
Cloning: functional ectopic overexpressing wild-type SPPL2c and catalytically inactive SPPL2c in HEK-293 cells, induction of SPPL2c overexpression with doxycycline. Neither SPP monomer nor SPP dimer is change in SPPL2c-expressing cells compared to control cells. Endogenous SPP expression is not affected by SPPL2c overexpression. Endoplasmic reticulum and Golgi morphology in HEK-293 cells with ectopic expression of SPPL2c, overview
Names used: signal peptide peptidase-like 2C; SPPL2c

Velcicky, J.; Bodendorf, U.; Rigollier, P.; Epple, R.; Beisner, D.R.; Guerini, D.; Smith, P.; Liu, B.; Feifel, R.; Wipfli, P.; Aichholz, R.; Couttet, P.; Dix, I.; Widmer, T.; Wen, B.; Brandl, T. Discovery of the first potent, selective, and orally bioavailable signal peptide peptidase-like 2a (SPPL2a) inhibitor displaying pronounced immunomodulatory effects in vivo (2018), J. Med. Chem., 61, 865-880 .
Organisms: Homo sapiens, Mus musculus, Rattus norvegicus
Protein: SPPL2A (Q8TCT8) [Homo sapiens]; Sppl2a (Q9JJF9) [Mus musculus]; Sppl2a (D3ZNG3) [Rattus norvegicus]
Natural substrates and products: CD74/p8 + H2O -> ? [Homo sapiens]
Inhibitors (-): (2R)-2-methyl-N1-[(10S)-11-oxo-2,3,10,11-tetrahydro-1H,5H-pyrazolo[1,2-b][2,3]benzodiazepin-10-yl]-N4-[2-(trifluoromethyl)phenyl]butanediamide [Homo sapiens]; (2R)-2-methyl-N4-(2-methylphenyl)-N1-[(10S)-11-oxo-2,3,10,11-tetrahydro-1H,5H-pyrazolo[1,2-b][2,3]benzodiazepin-10-yl]butanediamide (reversible, inhibits CD74/p8 processing in vivo and spares gamma-secretase activity) [Homo sapiens]; (2R)-2-methyl-N4-(2-methylphenyl)-N1-[(10S)-11-oxo-2,3,10,11-tetrahydro-1H,5H-pyrazolo[1,2-b][2,3]benzodiazepin-10-yl]butanediamide [Mus musculus, Rattus norvegicus]; (2R)-2-methyl-N4-(2-methylpyridin-3-yl)-N1-[(10S)-11-oxo-2,3,10,11-tetrahydro-1H,5H-pyrazolo[1,2-b][2,3]benzodiazepin-10-yl]butanediamide [Homo sapiens]; (2R)-2-methyl-N4-(3-methylphenyl)-N1-[(10S)-11-oxo-2,3,10,11-tetrahydro-1H,5H-pyrazolo[1,2-b][2,3]benzodiazepin-10-yl]butanediamide [Homo sapiens]; (2R)-2-methyl-N4-(4-methylphenyl)-N1-[(10S)-11-oxo-2,3,10,11-tetrahydro-1H,5H-pyrazolo[1,2-b][2,3]benzodiazepin-10-yl]butanediamide [Homo sapiens]; (2R)-N1-[(10S)-5,11-dioxo-2,3,10,11-tetrahydro-1H,5H-pyrazolo[1,2-b][2,3]benzodiazepin-10-yl]-N4-(5-fluoro-2-methylpyridin-3-yl)-2-methylbutanediamide [Homo sapiens]; (2R)-N4-(3,5-difluorophenyl)-2-methyl-N1-[(10S)-11-oxo-2,3,10,11-tetrahydro-1H,5H-pyrazolo[1,2-b][2,3]benzodiazepin-10-yl]butanediamide [Homo sapiens]; (2R)-N4-(5-fluoro-2-methylpyridin-3-yl)-2-methyl-N1-[(10S)-11-oxo-2,3,10,11-tetrahydro-1H,5H-pyrazolo[1,2-b][2,3]benzodiazepin-10-yl]butanediamide [Homo sapiens, Mus musculus, Rattus norvegicus]; (2R)-N4-(5-fluoro-2-methylpyridin-3-yl)-N1-[(10S)-6-fluoro-11-oxo-2,3,10,11-tetrahydro-1H,5H-pyrazolo[1,2-b][2,3]benzodiazepin-10-yl]-2-methylbutanediamide [Homo sapiens, Rattus norvegicus]; (2S)-2-cyclopropyl-N1-[(10'S)-5',11'-dioxo-10',11'-dihydro-1'H,3'H,5'H-spiro[cyclopropane-1,2'-pyrazolo[1,2-b][2,3]benzodiazepin]-10'-yl]-N4-(5-fluoro-2-methylpyridin-3-yl)butanediamide [Mus musculus]; (2S)-2-cyclopropyl-N1-[(10'S)-5',11'-dioxo-10',11'-dihydro-5'H-spiro[cyclopropane-1,2'-pyrazolo[1,2-b][2,3]benzodiazepin]-10'-yl]-N4-(5-fluoro-2-methylpyridin-3-yl)butanediamide [Homo sapiens, Mus musculus, Rattus norvegicus]; (2S)-2-cyclopropyl-N1-[(10S)-5,11-dioxo-2,3,10,11-tetrahydro-1H,5H-pyrazolo[1,2-b][2,3]benzodiazepin-10-yl]-N4-(5-fluoro-2-methylpyridin-3-yl)butanediamide [Homo sapiens]; 2,2'-(2-oxo-1,3-propanediyl)bis[N-[(phenylmethoxy)carbonyl]-L-leucyl-L-leucinamide] ((Z-LL)2-ketone) [Homo sapiens, Mus musculus, Rattus norvegicus]; LY-411,575 [Homo sapiens, Mus musculus, Rattus norvegicus]; LY-411575 (N2-[(2S)-2-(3,5-difluorophenyl)-2-hydroxyethanoyl]-N1-[(7S)-5-methyl-6-oxo-6,7-dihydro-5H-dibenzo[b,d]azepin-7-yl]-L-alaninamide) [Mus musculus]; development and synthesis of potent, selective, and orally bioavailable signal peptide peptidase-like 2a (SPPL2a) inhibitors displaying pronounced immunomodulatory effects in vivo. Selectivity of inhibitors for SPP compared to gamma-secretase, overview [Homo sapiens]; development and synthesis of potent, selective, and orally bioavailable signal peptide peptidase-like 2a (SPPL2a) inhibitor displaying pronounced immunomodulatory effects in vivo. Selectivity of inhibitors for SPP compared to gamma-secretase, overview [Mus musculus]; development and synthesis of potent, selective, and orally bioavailable signal peptide peptidase-like 2a (SPPL2a) inhibitor displaying pronounced immunomodulatory effects in vivo. Seletivity of inhibitors for SPP compared to gamma-secretase, overview [Rattus norvegicus]
IC50: 0.000005 mM for (2R)-N4-(3,5-difluorophenyl)-2-methyl-N1-[(10S)-11-oxo-2,3,10,11-tetrahydro-1H,5H-pyrazolo[1,2-b][2,3]benzodiazepin-10-yl]butanediamide (pH 7.4, 37°C, liver microsomes) [Homo sapiens]; 0.000035 mM for (2R)-2-methyl-N4-(2-methylphenyl)-N1-[(10S)-11-oxo-2,3,10,11-tetrahydro-1H,5H-pyrazolo[1,2-b][2,3]benzodiazepin-10-yl]butanediamide (pH 7.4, 37°C, liver microsomes) [Homo sapiens]; 0.000044 mM for (2R)-N4-(5-fluoro-2-methylpyridin-3-yl)-2-methyl-N1-[(10S)-11-oxo-2,3,10,11-tetrahydro-1H,5H-pyrazolo[1,2-b][2,3]benzodiazepin-10-yl]butanediamide (pH 7.4, 37°C, liver microsomes) [Homo sapiens]; 0.00007 mM for (2R)-2-methyl-N4-(3-methylphenyl)-N1-[(10S)-11-oxo-2,3,10,11-tetrahydro-1H,5H-pyrazolo[1,2-b][2,3]benzodiazepin-10-yl]butanediamide (pH 7.4, 37°C, liver microsomes) [Homo sapiens]; 0.000076 mM for (2R)-N4-(5-fluoro-2-methylpyridin-3-yl)-N1-[(10S)-6-fluoro-11-oxo-2,3,10,11-tetrahydro-1H,5H-pyrazolo[1,2-b][2,3]benzodiazepin-10-yl]-2-methylbutanediamide (pH 7.4, 37°C, liver microsomes) [Homo sapiens]; 0.000077 mM for (2S)-2-cyclopropyl-N1-[(10'S)-5',11'-dioxo-10',11'-dihydro-5'H-spiro[cyclopropane-1,2'-pyrazolo[1,2-b][2,3]benzodiazepin]-10'-yl]-N4-(5-fluoro-2-methylpyridin-3-yl)butanediamide (pH 7.4, 37°C, liver microsomes) [Homo sapiens]; 0.000225 mM for (2S)-2-cyclopropyl-N1-[(10S)-5,11-dioxo-2,3,10,11-tetrahydro-1H,5H-pyrazolo[1,2-b][2,3]benzodiazepin-10-yl]-N4-(5-fluoro-2-methylpyridin-3-yl)butanediamide (pH 7.4, 37°C, liver microsomes) [Homo sapiens]; 0.00087 mM for (2R)-N1-[(10S)-5,11-dioxo-2,3,10,11-tetrahydro-1H,5H-pyrazolo[1,2-b][2,3]benzodiazepin-10-yl]-N4-(5-fluoro-2-methylpyridin-3-yl)-2-methylbutanediamide (pH 7.4, 37°C, liver microsomes) [Homo sapiens]; 0.00102 mM for (2R)-2-methyl-N4-(2-methylpyridin-3-yl)-N1-[(10S)-11-oxo-2,3,10,11-tetrahydro-1H,5H-pyrazolo[1,2-b][2,3]benzodiazepin-10-yl]butanediamide (pH 7.4, 37°C, liver microsomes) [Homo sapiens]; 0.00139 mM for (2R)-2-methyl-N4-(4-methylphenyl)-N1-[(10S)-11-oxo-2,3,10,11-tetrahydro-1H,5H-pyrazolo[1,2-b][2,3]benzodiazepin-10-yl]butanediamide (pH 7.4, 37°C, liver microsomes) [Homo sapiens]; 0.00285 mM for (2R)-2-methyl-N1-[(10S)-11-oxo-2,3,10,11-tetrahydro-1H,5H-pyrazolo[1,2-b][2,3]benzodiazepin-10-yl]-N4-[2-(trifluoromethyl)phenyl]butanediamide (pH 7.4, 37°C, liver microsomes) [Homo sapiens]; 0.006 mM for 2,2'-(2-oxo-1,3-propanediyl)bis[N-[(phenylmethoxy)carbonyl]-L-leucyl-L-leucinamide] (pH 7.4, 37°C) [Homo sapiens]; 0.01 mM for LY-411,575 (pH 7.4, 37°C) [Homo sapiens]
Function: physiological function (signal peptide peptidase-like 2a (SPPL2a) is an aspartic intramembrane protease playing an important role in the development and function of antigen presenting cells such as B-lymphocytes and dendritic cells) [Mus musculus, Homo sapiens, Rattus norvegicus]
Localisation: microsome [Mus musculus, Homo sapiens, Rattus norvegicus]
Source tissue: B-lymphocyte [Homo sapiens, Rattus norvegicus]; B-lymphocyte (B-cell line A20) [Mus musculus]; dendritic cell [Mus musculus, Homo sapiens, Rattus norvegicus]; HEK-293 cell [Homo sapiens]; liver [Mus musculus, Homo sapiens, Rattus norvegicus]
pH optimum: 7.4 (assay at) [Homo sapiens]
Temperature optimum: 37 °C (assay at) [Homo sapiens]
Cloning: gene SPPL2a, recombinant expression in U-2 OS cells [Homo sapiens]
Names used: aspartic intramembrane protease [Mus musculus, Homo sapiens, Rattus norvegicus]; signal peptide peptidase-like 2a [Mus musculus, Homo sapiens, Rattus norvegicus]; SPPL2a [Mus musculus, Homo sapiens, Rattus norvegicus]

Cai, D.; Wang, H.; He, P.; Zhu, C.; Wang, Q.; Wei, X.; Nomura, C.T.; Chen, S. A novel strategy to improve protein secretion via overexpression of the SppA signal peptide peptidase in Bacillus licheniformis (2017), Microb. Cell Fact., 16, 70 .
Organisms: Bacillus licheniformis, Bacillus licheniformis BL10
Natural substrates and products: alpha-amylase + H2O -> ? [Bacillus licheniformis, Bacillus licheniformis BL10]; nattokinase + H2O -> ? [Bacillus licheniformis, Bacillus licheniformis BL10]
Function: malfunction (dramatic decreases in the concentrations of both signal peptide peptidases SppA and TepA (45 and 49%, respectively) in a sppA deficient strain, while the extracellular protein yields of nattokinase and alpha-amylase are increased by 30% and 67% respectively in a strain overexpressing SppA. In addition, biomass, specific enzyme activities and the relative gene transcriptional levels are also enhanced due to the overexpression of sppA, while altering the expression levels of tepA has no effect on the concentrations of the secreted target proteins) [Bacillus licheniformis]; physiological function (signal peptide peptidase (SPP) uses a serine/lysine catalytic dyad mechanism to cleave the remnant signal peptides in the cellular membrane and aids in protein secretion) [Bacillus licheniformis]
Localisation: membrane (signal peptide peptidase (SPP) is a membrane-bound enzyme) [Bacillus licheniformis]
Variants: improvement of protein secretion via overexpression of the SppA signal peptide peptidase in Bacillus licheniformis. Enzyme knockout of gene sppA, encoding the signal peptide peptidase, individually in Bacillus licheniformis strain BL10. Overexpression of sppA could not only improve the protein secretion level, but also enhance the biomass yield [Bacillus licheniformis]
Cloning: enzyme overexpression in Bacillus licheniformis, gene sppA is integrated into the genome [Bacillus licheniformis]
Names used: SppA [Bacillus licheniformis]

Bat-Ochir, C.; Kwak, J.Y.; Koh, S.K.; Jeon, M.H.; Chung, D.; Lee, Y.W.; Chae, S.K. The signal peptide peptidase SppA is involved in sterol regulatory element-binding protein cleavage and hypoxia adaptation in Aspergillus nidulans (2016), Mol. Microbiol., 100, 635-655 .
Organisms: Aspergillus nidulans, Aspergillus nidulans A773
Protein: i.e. Aspergillus nidulans [Aspergillus nidulans, Aspergillus nidulans A773]
Natural substrates and products: sterol regulatory element-binding protein + H2O -> ? (SrbA is sequentially cleaved by Dsc complex-linked proteolysis and SppA) [Aspergillus nidulans, Aspergillus nidulans A773]
Substrates and products: sterol regulatory element-binding protein + H2O -> ? [Aspergillus nidulans, Aspergillus nidulans A773]
Function: malfunction (both null and dead activity mutants of sppA fail to grow in hypoxia, and the growth defect of DELTAsppA is complemented by nuclear SrbA-N381 expression. The loss of SppA or Dsc orthologs leads to the mislocalization of sterol regulatory element-binding protein SrbA within the cell. Expression of the truncated SrbA-N414 covering the SrbA sequence prior to the second transmembrane region rescues the growth of DELTAdscA but not of DELTAsppA in hypoxia) [Aspergillus nidulans]; physiological function (the signal peptide peptidase (SPP) SppA, an aspartyl protease involved in regulated intramembrane proteolysis (RIP), is essential for hypoxia adaptation in Aspergillus nidulans. Importance of SppA and the Dsc complex for nuclear localization of sterol regulatory element-binding protein (SREBP) SrbA in hypoxia. Sequential cleavage of SrbA by Dsc-linked proteolysis followed by SppA, proposing another model of RIP for sterol regulatory element-binding protein (SREBP) srbA cleavage in fungal hypoxia adaptation) [Aspergillus nidulans]
Localisation: endoplasmic reticulum membrane (SppA interacts with the sterol regulatory element-binding protein SrbA in the endoplasmic reticulum, where SppA localizes in normoxia and hypoxia) [Aspergillus nidulans]
Variants: D337A (site-directed mutagenesis, inactive mutant) [Aspergillus nidulans]; generation of a knockout enzyme null mutant DELTAsppA [Aspergillus nidulans]
Cloning: gene sppA, phylogenetic analysis, recombinant expression of FLAG-tagged wild-type enzyme SppA and mutant D337A SppA in the Aspergillus nidulans DELTAsppA knockout mutant strain, recombinant expression of N-terminally YFP-tagged enzyme in wild-type Aspergillus nidulans [Aspergillus nidulans]
Names used: ANID_08681 (locus name) [Aspergillus nidulans]; SppA [Aspergillus nidulans]

Hsu, F.F.; Chou, Y.T.; Chiang, M.T.; Li, F.A.; Yeh, C.T.; Lee, W.H.; Chau, L.Y. Signal peptide peptidase promotes tumor progression via facilitating FKBP8 degradation (2019), Oncogene, 38, 1688-1701 .
Organisms: Homo sapiens
Natural substrates and products: FKBP8 + H2O -> ?
Function: malfunction (stable depletion of SPP expression in lung and breast cancer cell lines significantly reduces cell growth and migration/invasion abilities. The level of FKBP8, an endogenous inhibitor of mTOR, is significantly increased following SPP depletion, and the levels of phosphorylation in mTOR and its downstream effectors, S6K and 4E-BP1, are significantly lower in SPP-depleted cells. The reduced mTOR signaling and decreases of growth and migration/invasion abilities induced by SPP depletion in cancer cells can be reversed by FKBP8 downregulation. Downregulation of SPP suppresses cell growth, migration, and invasion, cell phenotypes, overview); physiological function (signal peptide peptidase (SPP) is an endoplasmic reticulum (ER)-resident aspartyl protease mediating intramembrane cleavage of type II transmembrane proteins, role of SPP in ER-associated protein degradation. SPP expression is highly induced in human lung and breast cancers and correlated with disease outcome. SPP interacts and colocalizes with FKBP8 in the endoplasmic reticulum. SPP-mediated proteolysis facilitates FKBP8 protein degradation in the cytosol. SPP promotes tumor progression, at least in part, via facilitating the degradation of FKBP8 to enhance mTOR signaling)
Expression: up-regulated (SPP expression is highly induced in human lung and breast cancers and correlated with disease outcome)
Localisation: endoplasmic reticulum membrane (SPP colocalizes with FKBP8)
Source tissue: breast; breast cancer cell (high expression level); colon; lung; lung cancer cell (high expression level); MCF-7 cell; MDA-MB-231 cell; NCI-H1299 cell
Variants: lung (H-1299) and breast (MCF-7 and MDA-MB-231) cancer cell lines with stable SPP knockdown mediated by two different specific shRNAs targeting SPP are established. Stable depletion of SPP expression in lung and breast cancer cell lines significantly reduces cell growth and migration/invasion abilities
Cloning: gene sppA, recombinant expression of HA-tagged enzyme SppA in HeLa cells, coexpression with FKBP8
Names used: SPP

Ran, Y.; Ladd, G.Z.; Ceballos-Diaz, C.; Jung, J.I.; Greenbaum, D.; Felsenstein, K.M.; Golde, T.E. Differential inhibition of signal peptide peptidase family members by established gamma-secretase inhibitors (2015), PLoS ONE, 10, e0128619 .
Organisms: Homo sapiens, Mus musculus, Plasmodium sp.
Natural substrates and products: CD74 + H2O -> ? (although SPPL2b can cleave CD74 when overexpressed, it does not appear contribute to CD74 NH2-terminal fragment turnover) [Mus musculus]; CD74 + H2O -> ? (SPPL2a cleaves CD74 and contributes to CD74 NH2-terminal fragment turnover) [Mus musculus]
Substrates and products: CD74 + H2O -> ? [Mus musculus]; Fba + H2O -> ? (a recombinant substrate consisting of the amino-terminus of BRI2 fused to amyloid beta 1-25, with a K16A mutation incorporated to prevent potential alpha-secretase cleavage that would preclude ELISA based detection of the released COOH-terminal fragment. The enzyme shows different cleavage site specificity compared to other signal peptide peptidases, the cleavage may be processive) [Mus musculus]; Fba + H2O -> ? (a recombinant substrate consisting of the amino-terminus of BRI2 fused to amyloid beta 1-25, with a K16A mutation incorporated to prevent potential alpha-secretase cleavage that would preclude ELISA based detection of the released COOH-terminal fragment. The enzyme shows different cleavage site specificity compared to other signal peptide peptidases, the cleavage may be processive. hSPP processes of FBA resulting in a gap between the carboxyl end of the ICD and the NH2-terminus of the CTF) [Homo sapiens]; Fba + H2O -> ? (a recombinant substrate consisting of the amino-terminus of BRI2 fused to amyloid beta 1-25, with a K16A mutation incorporated to prevent potential alpha-secretase cleavage that would preclude ELISA based detection of the released COOH-terminal fragment. The enzyme shows different cleavage site specificity compared to other signal peptide peptidases, the cleavage may be processive. hSPP processes of FBA resulting in a gap between the carboxyl end of the ICD and the NH2-terminus of the CTF. Enzyme pSPP may have more than one cleavage site) [Plasmodium sp.]; Fba + H2O -> ? (a recombinant substrate consisting of the amino-terminus of BRI2 fused to amyloid beta 1-25, with a K16A mutation incorporated to prevent potential alpha-secretase cleavage that would preclude ELISA based detection of the released COOH-terminal fragment. The enzyme shows different cleavage site specificity compared to other signal peptide peptidases, the cleavage may be processive. hSPP processes of FBA resulting in a gap between the carboxyl end of the ICD and the NH2-terminus of the CTF. SPPL2b reduced levels of the intact FBA substrate by over 90%, which is higher than the activity of other SPPs) [Mus musculus]; cleavage occurs following ectodomain shedding by signal peptidase (SP) for hSPP [Mus musculus, Homo sapiens]; TfR 1 + H2O -> ? (intramembrane cleavage sites) [Mus musculus]; TNF-alpha + H2O -> ? (intramembrane cleavage sites) [Mus musculus]
Inhibitors (-): (S,S)-2-[2-(3,5-difluorophenyl)-acetylamino]-N-(1-methyl-2-oxo-5-phenyl-2,3-dihydro-1H-benzo[e][1,4]diazepin-3-yl)-propionamide (i.e. Compound E) [Homo sapiens]; (S,S)-2-[2-(3,5-difluorophenyl)-acetylamino]-N-(1-methyl-2-oxo-5-phenyl-2,3-dihydro-1H-benzo[e][1,4]diazepin-3-yl)-propionamide (i.e. Compound E, below 50% inhibition) [Mus musculus]; 2,2'-(2-oxo-1,3-propanediyl)bis[N-[(phenylmethoxy)carbonyl]-L-leucyl-L-leucinamide] (i.e. (Z-LL)2 ketone, causes over 75% inhibition of FBA cleavage at 0.01 mM) [Homo sapiens, Mus musculus, Plasmodium sp.]; GSI II (a gamma-secretase inhibitor) [Homo sapiens, Mus musculus, Plasmodium sp.]; L685,458 [Homo sapiens, Mus musculus, Plasmodium sp.]; LY-411,575 [Homo sapiens, Mus musculus, Plasmodium sp.]; no inhibition by N-[(1S)-2-[[(7S)-6,7-Dihydro-5-methyl-6-oxo-5H-dibenz[b,d]azepin-7-yl]amino]-1-methyl-2-oxoethyl]-3,5-difluorobenzeneacetamide (DBZ); no inhibition by (S,S)-2-[2-(3,5-difluorophenyl)-acetylamino]-N-(1-methyl-2-oxo-5-phenyl-2,3-dihydro-1H-benzo[e][1,4]diazepin-3-yl)-propionamide (Compound E) and N-[(1S)-2-[[(7S)-6,7-Dihydro-5-methyl-6-oxo-5H-dibenz[b,d]azepin-7-yl]amino]-1-methyl-2-oxoethyl]-3,5-difluorobenzeneacetamide (DBZ) [Mus musculus]; no inhibition by (S,S)-2-[2-(3,5-difluorophenyl)-acetylamino]-N-(1-methyl-2-oxo-5-phenyl-2,3-dihydro-1H-benzo[e][1,4]diazepin-3-yl)-propionamide (Compound E) and N-[(1S)-2-[[(7S)-6,7-Dihydro-5-methyl-6-oxo-5H-dibenz[b,d]azepin-7-yl]amino]-1-methyl-2-oxoethyl]-3,5-difluorobenzeneacetamide (DBZ) [Plasmodium sp.]; N-[(1S)-2-[[(7S)-6,7-dihydro-5-methyl-6-oxo-5H-dibenz[b,d]azepin-7-yl]amino]-1-methyl-2-oxoethyl]-3,5-difluorobenzeneacetamide (i.e. DBZ) [Homo sapiens]
IC50: 0.000051 mM for LY-411,575 (pH and temperature not specified in the publication) [Mus musculus]; 0.00015 mM for LY-411,575 (pH and temperature not specified in the publication) [Homo sapiens]; 0.000161 mM for L685,458 (pH and temperature not specified in the publication) [Plasmodium sp.]; 0.000177 mM for 2,2'-(2-oxo-1,3-propanediyl)bis[N-[(phenylmethoxy)carbonyl]-L-leucyl-L-leucinamide] (pH and temperature not specified in the publication) [Mus musculus]; 0.000319 mM for L685,458 (pH and temperature not specified in the publication) [Homo sapiens]; 0.000423 mM for GSI II (pH and temperature not specified in the publication) [Homo sapiens]; 0.000427 mM for GSI II (pH and temperature not specified in the publication) [Plasmodium sp.]; 0.000472 mM for 2,2'-(2-oxo-1,3-propanediyl)bis[N-[(phenylmethoxy)carbonyl]-L-leucyl-L-leucinamide] (pH and temperature not specified in the publication) [Plasmodium sp.]; 0.000519 mM for 2,2'-(2-oxo-1,3-propanediyl)bis[N-[(phenylmethoxy)carbonyl]-L-leucyl-L-leucinamide] (pH and temperature not specified in the publication) [Homo sapiens]; 0.00057 mM for L685,458 (pH and temperature not specified in the publication) [Mus musculus]; 0.000876 mM for L685,458 (pH and temperature not specified in the publication) [Mus musculus]; 0.000948 mM for N-[(1S)-2-[[(7S)-6,7-dihydro-5-methyl-6-oxo-5H-dibenz[b,d]azepin-7-yl]amino]-1-methyl-2-oxoethyl]-3,5-difluorobenzeneacetamide (pH and temperature not specified in the publication) [Homo sapiens]; 0.00146 mM for (S,S)-2-[2-(3,5-difluorophenyl)-acetylamino]-N-(1-methyl-2-oxo-5-phenyl-2,3-dihydro-1H-benzo[e][1,4]diazepin-3-yl)-propionamide (pH and temperature not specified in the publication) [Homo sapiens]; 0.00214 mM for 2,2'-(2-oxo-1,3-propanediyl)bis[N-[(phenylmethoxy)carbonyl]-L-leucyl-L-leucinamide] (pH and temperature not specified in the publication) [Mus musculus]; 0.00348 mM for LY-411,575 (pH and temperature not specified in the publication) [Plasmodium sp.]; 0.0036 mM for GSI II (pH and temperature not specified in the publication) [Mus musculus]; 0.0055 mM for LY-411,575 (pH and temperature not specified in the publication) [Mus musculus]; 0.0088 mM for GSI II (pH and temperature not specified in the publication) [Mus musculus]
Function: evolution (similarities between SPP family member cleavage and cleavage catalyzed by gamma-secretase) [Mus musculus, Homo sapiens, Plasmodium sp.]; malfunction (depletion of SPPL2a leads to accumulation of an NH2-terminal fragment (NTF) of CD74 which impairs B cell development and survival) [Mus musculus]
Source tissue: B-lymphocyte [Mus musculus]
Subunits: x * 48000, about, sequence calculation [Homo sapiens]; x * 63000, about, sequence calculation [Mus musculus]; x * 37000, recombinant FLAG-tagged enzyme, SDS-PAGE, x * 52000, about, sequence calculation [Plasmodium sp.]; x * 69000, about, sequence calculation [Mus musculus]; the monomeric form is the dominant species observed for the recombinant enzyme, with lesser amounts of dimer and trimer [Mus musculus, Homo sapiens]; the monomeric form is the dominant species observed for the recombinant enzyme, with lesser amounts of dimer and trimer. The enzyme has multiple intracellular domains (ICDs) [Plasmodium sp.]
Cloning: recombinant expression of FLAG-tagged enzyme in HEK-293T cells, coexpression with FLAG-tagged substrate FBA [Mus musculus, Homo sapiens, Plasmodium sp.]
Application: medicine (the signal peptide peptidase hSPP is a biomedically important protease implicated as therapeutic target for hepatitis C) [Homo sapiens]; medicine (the signal peptide peptidase pSPP is a biomedically important protease implicated as therapeutic target for treatement of Plasmodia and malaria) [Plasmodium sp.]; medicine (the signal peptide peptidase SPPL2a is a biomedically important protease implicated as therapeutic target for B-cell immunomodulation and neoplasia) [Mus musculus]